Pathway figure: Model for the role of FAT conformational dynamics in FAK function at focal adhesions
Paper: Conformational Dynamics of the Focal Adhesion Targeting Domain Control Specific Functions of Focal Adhesion Kinase in Cells. Gress Kadaré, et al. J Biol Chem. 2015 Jan 2;290(1):478-491. PMC4281750, F10
Automatic matches of the figure's words to Homo sapiens gene names (unchecked): PTK2, MAPK3, MAPK1

Caption: Model for the role of FAT conformational dynamics in FAK function at focal adhesions. The FAT four-helix bundle exists in closed (1) and open (2) conformations in a dynamic equilibrium that is strongly shifted toward the closed state. By decreasing or increasing the propensity of the H1-H2 hinge to open, R-FAK and T-FAK mutants favor the closed and open FAT domain conformation, respectively. The scheme depicts the proposed role of these forms in FAK function at FAs. 1, the closed conformation of FAT has a strong affinity for paxillin LD motifs (two binding sites in FAT) and FAK can be strongly recruited to FAs through this interaction. However, in this configuration, Tyr925 is buried in the four-helix bundle. Ser910 and Tyr861 are also poorly accessible, possibly because of their masking by intramolecular interactions. FAT may also interact with FERM () (not shown in the scheme). 2, local accumulation of FAK at FAs promotes FAK dimerization through FERM-FERM interactions () (only the FERM domain of the second FAK molecule is drawn in dark gray). Possibly with the help of co-activators, the association between FERM and kinase domains in the dimer is loosened, which promotes autophosphorylation by intermolecular transphosphorylation of Tyr397. The Src homology 3 and 2 domains of SFK bind to a proline-rich motif 1 region and Tyr(P)397, respectively, in the FERM:kinase linker peptide. Either spontaneously (in a stochastic manner) or in response to unknown factors, H1 dissociates from the rest of the bundle. In the open conformation of FAT, the affinity of paxillin for the H1/H4 binding site on FAT is completely lost. Opening of FAT H1 is also expected to alter the stability and disposition of the other three helices, compromising paxillin binding to the H2/H3 site (, ); Tyr925 is exposed and can be phosphorylated by SFKs and then bind Grb2, which activates the ERK pathway. Through unfolding and/or unmasking of the linker region between FAT and the kinase domain, Ser910 and Tyr861 become exposed and accessible to ERK and SFKs, respectively. Together with the loss of paxillin affinity, phosphorylation of the above sites contributes to detachment of FAK from FAs for degradation or recycling.
